Regulon: DVU0744 regulon
Species: Desulfovibrio vulgaris str. Miyazaki F
Database: RegPrecise 3
Regulator family: Fis
Regulator locus tag: DvMF_2779
Regulog: DVU0744 - Desulfovibrionales
Regulator type: Transcription factor
Size: 1 genes in 1 operons
Method: comparative genomics reconstruction; positions are relative to the first gene's start codon

Regulated operons:
Operon DvMF_2676
  Sites: TGTAACA at -385 (score 4.2); TGTTACG at -377 (score 3.7); TGTAACA at -352 (score 4.2); TGTTACG at -345 (score 3.7)
  DvMF_2676: DNA-binding protein, putative
